MNXR202486: reaction in the MetaNetX namespace

Reaction: Na(+) (MNXM27) [side 1] + N,N-dimethylglycine (MNXM464) [side 1] = Na(+) (MNXM27) [side 2] + N,N-dimethylglycine (MNXM464) [side 2]
Mass and charge balanced. Transport between compartments.
Compounds:
- Na(+) (MNXM27; chebi:29101), Na, charge 1, SMILES [Na+]
- N,N-dimethylglycine (MNXM464; chebi:58251), C4H9NO2, charge 0, SMILES C[NH+](C)CC(=O)[O-]

The same reaction in each source database:
- Rhea 76591: N,N-dimethylglycine(out) + Na(+)(out) = N,N-dimethylglycine(in) + Na(+)(in)
